# References for The Telurite-resistance/Dicarboxylate Transporter (TDT) Family (TC 2.A.16)

Cabrera, E., R. González-Montelongo, T. Giraldez, D. Alvarez de la Rosa, and J.M. Siverio. (2014). Molecular components of nitrate and nitrite efflux in yeast. Eukaryot. Cell. 13: 267-278.
Camarasa, C., F. Bidard, M. Bony, P. Barre, and S. Dequin. (2001). Characterization of Schizosaccharomyces pombe malate permease by expression in Saccharomyces cerevisiae. Appl. Environ. Microbiol. 67: 4144-4151.
Chang, Y., M. Shi, Y. Sun, H. Cheng, X. Ou, Y. Zhao, X. Zhang, B. Day, C. Miao, and K. Jiang. (2023). Light-induced stomatal opening in Arabidopsis is negatively regulated by chloroplast-originated OPDA signaling. Curr. Biol. [Epub: Ahead of Print]
Chen, Y.H., L. Hu, M. Punta, R. Bruni, B. Hillerich, B. Kloss, B. Rost, J. Love, S.A. Siegelbaum, and W.A. Hendrickson. (2010). Homologue structure of the SLAC1 anion channel for closing stomata in leaves. Nature 467: 1074-1080.
Dreyer, I., J.L. Gomez-Porras, D.M. Riaño-Pachón, R. Hedrich, and D. Geiger. (2012). Molecular Evolution of Slow and Quick Anion Channels (SLACs and QUACs/ALMTs). Front Plant Sci 3: 263.
Duan, X., Y. Yu, H. Duanmu, C. Chen, X. Sun, L. Cao, Q. Li, X. Ding, B. Liu, and Y. Zhu. (2017). GsSLAH3, a Glycine soja slow type anion channel homologue, positively modulates plant bicarbonate stress tolerance. Physiol Plant. [Epub: Ahead of Print]
Geiger, D., T. Maierhofer, K.A. Al-Rasheid, S. Scherzer, P. Mumm, A. Liese, P. Ache, C. Wellmann, I. Marten, E. Grill, T. Romeis, and R. Hedrich. (2011). Stomatal closure by fast abscisic acid signaling is mediated by the guard cell anion channel SLAH3 and the receptor RCAR1. Sci Signal 4: ra32.
Grobler, J., F. Bauer, R.E. Subden, and H.J. Van Vuuren. (1995). The mae1 gene of Schizosaccharomyces pombe encodes a permease for malate and other C4 dicarboxylic acids. Yeast 11: 1485-1491.
Klammt, C., F. Löhr, B. Schäfer, W. Haase, V. Dötsch, H. Rüterjans, C. Glaubitz, and F. Bernhard. (2004). High level cell-free expression and specific labeling of integral membrane proteins. Eur J Biochem 271: 568-580.
Kollist, H., M. Jossier, K. Laanemets, and S. Thomine. (2011). Anion channels in plant cells. FEBS J. 278: 4277-4292.
Kumar, A., N. Sandhu, P. Kumar, G. Pruthi, J. Singh, S. Kaur, and P. Chhuneja. (2022). Genome-wide identification and in silico analysis of NPF, NRT2, CLC and SLAC1/SLAH nitrate transporters in hexaploid wheat (Triticum aestivum). Sci Rep 12: 11227.
Léchenne, B., U. Reichard, C. Zaugg, M. Fratti, J. Kunert, O. Boulat, and M. Monod. (2007). Sulphite efflux pumps in Aspergillus fumigatus and dermatophytes. Microbiology 153: 905-913.
Li, Y., Y. Ding, L. Qu, X. Li, Q. Lai, P. Zhao, Y. Gao, C. Xiang, C. Cang, X. Liu, and L. Sun. (2022). Structure of the Arabidopsis guard cell anion channel SLAC1 suggests activation mechanism by phosphorylation. Nat Commun 13: 2511.
Liu, J., Z. Xie, H.D. Shin, J. Li, G. Du, J. Chen, and L. Liu. (2017). Rewiring the reductive tricarboxylic acid pathway and L-malate transport pathway of Aspergillus oryzae for overproduction of L-malate. J Biotechnol 253: 1-9.
Liu, S., J. Zhou, J. Guo, M. Xue, L. Shen, S. Bai, X. Liang, T. Wang, and L. Zhu. (2023). Impact Mechanisms of Humic Acid on the Transmembrane Transport of Per- and Polyfluoroalkyl Substances in Wheat at the Subcellular Level: The Important Role of Slow-Type Anion Channels. Environ Sci Technol 57: 8739-8749.
Moraes, T.F. and R.A. Reithmeier. (2012). Membrane transport metabolons. Biochim. Biophys. Acta. 1818: 2687-2706.
Negi, J., O. Matsuda, T. Nagasawa, Y. Oba, H. Takahashi, M. Kawai-Yamada, H. Uchimiya, M. Hashimoto, and K. Iba. (2008). CO2 regulator SLAC1 and its homologues are essential for anion homeostasis in plant cells. Nature 452: 483-486.
Osawa, H. and H. Matsumoto. (2006). Cytotoxic thio-malate is transported by both an aluminum-responsive malate efflux pathway in wheat and the MAE1 malate permease in Schizosaccharomyces pombe. Planta 224: 462-471.
Park, H., and A.T. Bakalinsky. (2000). SSU1 mediates sulphite efflux in Saccharomyces cerevisiae. Yeast 16: 881-888.
Saier, M.H., Jr., B.H. Eng, S. Fard, J. Garg, D.A. Haggerty, W.J. Hutchinson, D.L. Jack, E.C. Lai, H.J. Liu, D.P. Nusinew, A.M. Omar, S.S. Pao, I.T. Paulsen, J.A. Quan, M. Sliwinski, T.-T. Tseng, S. Wachi and G.B. Young (1999). Phylogenetic characterization of novel transport protein families revealed by genome analyses. Biochem. Biophys. Acta 1422: 1-56.
Taylor, D.E., Y. Hou, R.J. Turner, and J.H. Weiner (1994). Location of a potassium tellurite resistance operon (tehA tehB) within the terminus of Escherichia coli K-12. J. Bacteriol. 176: 2740—2742.
Vahisalu, T., H. Kollist, Y.F. Wang, N. Nishimura, W.Y. Chan, G. Valerio, A. Lamminmäki, M. Brosché, H. Moldau, R. Desikan, J.I. Schroeder, and J. Kangasjärvi. (2008). SLAC1 is required for plant guard cell S-type anion channel function in stomatal signalling. Nature. 452: 487-491.
Walter, E.G., J.H. Weiner, and D.E. Taylor (1990). Nucleotide sequence and overexpression of the tellurite-resistance determinant from the IncHII plasmid pHH1508a. Gene 101: 1—7.
Wang, C., J. Zhang, and J.I. Schroeder. (2017). Two-electrode Voltage-clamp Recordings in Xenopus laevis Oocytes: Reconstitution of Abscisic Acid Activation of SLAC1 Anion Channel via PYL9 ABA Receptor. Bio Protoc 7:.
Wei, Y., J. Wang, F. Nai, L. Wang, H. Jiao, F. Xiao, and X. Wang. (2024). [Prokaryotic expression and purification of inorganic nitrogen transporters in wheat]. Sheng Wu Gong Cheng Xue Bao 40: 3795-3809.
Wu, T., J. Li, and C. Tian. (2023). Fungal carboxylate transporters: recent manipulations and applications. Appl. Microbiol. Biotechnol. [Epub: Ahead of Print]
Yamamoto, Y., J. Negi, C. Wang, Y. Isogai, J.I. Schroeder, and K. Iba. (2016). The Transmembrane Region of Guard Cell SLAC1 Channels Perceives CO2 Signals via an ABA-Independent Pathway in Arabidopsis. Plant Cell. [Epub: Ahead of Print]
Zhang, A., H.M. Ren, Y.Q. Tan, G.N. Qi, F.Y. Yao, G.L. Wu, L.W. Yang, J. Hussain, S.J. Sun, and Y.F. Wang. (2016). S-type Anion Channels SLAC1 and SLAH3 Function as Essential Negative Regulators of Inward K+ Channels and Stomatal Opening in Arabidopsis. Plant Cell. [Epub: Ahead of Print]
Zhang, W. (2011). Roles of heterotrimeric G proteins in guard cell ion channel regulation. Plant Signal Behav 6: 986-990.